One subsystem of Published model iCB925, a genome-scale metabolic model of an organism that the file does not name: 1 reaction and 1 gene.
The model file names no subsystems; reactions are grouped by the subsystem or pathway that their identifiers have in BiGG, VMH, KEGG or MetaCyc, so a group may be only a fragment of its pathway.

reaction | equation | compartment | EC | gene rule | PMID
N-acetylglucosamine kinase | acgam + atp => acgam6p + adp + h | cytoplasm | 2.7.1.59 | Cbei_4536 | -

Subsystem: Murein Recycling